RHEA:56276: L-proline + ATP = 3'-L-prolyl-AMP + diphosphate

Left side:
- L-proline [L-proline zwitterion]: CHEBI:60039; formula C5H9NO2, charge 0; SMILES O=C([O-])[C@@H]1CCC[NH2+]1
- ATP [ATP(4−)]: CHEBI:30616; formula C10H12N5O13P3, charge -4; SMILES Nc1ncnc2c1ncn2[C@@H]1O[C@H](COP(=O)([O-])OP(=O)([O-])OP(=O)([O-])[O-])[C@@H](O)[C@H]1O
Right side:
- 3'-L-prolyl-AMP [3'-L-prolyl-AMP(1−)]: CHEBI:140179; formula C15H20N6O8P, charge -1; SMILES Nc1ncnc2c1ncn2[C@@H]1O[C@H](COP(=O)([O-])[O-])[C@@H](OC(=O)[C@@H]2CCC[NH2+]2)[C@H]1O
- diphosphate [diphosphate(3−)]: CHEBI:33019; formula HO7P2, charge -3; SMILES O=P([O-])([O-])OP(=O)([O-])O
Reaction SMILES (left to right): O=C([O-])[C@@H]1CCC[NH2+]1.NC1=NC=NC2=C1N=CN2[C@@H]1O[C@H](COP(=O)([O-])OP(=O)([O-])OP(=O)([O-])[O-])[C@@H](O)[C@H]1O>>NC1=NC=NC2=C1N=CN2[C@@H]1O[C@H](COP(=O)([O-])[O-])[C@@H](OC(=O)[C@@H]2CCC[NH2+]2)[C@H]1O.O=P([O-])([O-])OP(=O)([O-])O
Status: approved, chemically balanced.
Cross-references: MetaCyc RXN-19079
Comment: RHEA:56276 part-of RHEA:11656

Literature: PMID:15853884, PMID:11880032, PMID:15528645
